Reaction catalysed:
- arabidiol = (S)-2,3-epoxysqualene + H2O
Rhea reactions: arabidiol = (S)-2,3-epoxysqualene + H2O (RHEA:31035)

Swiss-Prot proteins (1 in 1 organisms):
- Arabidopsis thaliana (Mouse-ear cress): PEN1 (Q9FR95)

This is EC 4.2.1.124, arabidiol synthase.
Class: Lyases (EC 4.-.-.-) > Carbon-oxygen lyases (EC 4.2.-.-) > Hydro-lyases (EC 4.2.1.-)
Comments:
- The reaction occurs in the reverse direction.
